Keratinization
Organism: Homo sapiens
Source: UniProt keyword, keyword

Members (39):
- CNFN, EVPL, HRNR, IVL, KAZN, LCE1A, LCE1B, LCE1C, LCE1D, LCE1E, LCE1F, LCE2A, LCE2B, LCE2C, LCE2D, LCE3A, LCE3B, LCE3C, LCE3D, LCE3E, LCE4A, LCE5A, LCE6A, LCE7A, LORICRIN, PPHLN1, PPL, SPRR1A, SPRR1B, SPRR2B, SPRR2D, SPRR2E, SPRR2F, SPRR2G, SPRR3, SPRR4, TCHH, TGM1, TGM3